Curated chemical-gene interactions, Comparative Toxicogenomics Database
Organism: Sus scrofa

The compound results in decreased expression of protein:
- CYP11A1 (PMID 19429235)

Compound: alternariol (MeSH C005197)
